TAF8 (TAF8 RNA polymerase II, TATA box binding protein (TBP)-associated factor, 43kDa)
Signalling relations curated in SPIKE. Organism: Homo sapiens.

Interacts with: MED28 (IP) [PMID 15467741]